MNXR167520: reaction in the MetaNetX namespace

Reaction: N-(acetyl)-sphing-4-enine (MNXM1107513) + 1-(9Z-octadecenoyl)-2-hexadecanoyl-sn-glycero-3-phosphocholine (MNXM69657) = 1-(9Z-octadecenoyl)-N-(acetyl)-sphing-4-enine (MNXM145609) + 2-hexadecanoyl-sn-glycero-3-phosphocholine (MNXM481111)
Mass and charge balanced.
Compounds:
- N-(acetyl)-sphing-4-enine (MNXM1107513; chebi:46979), C20H39NO3, charge 0, SMILES CCCCCCCCCCCCC/C=C/[C@@H](O)[C@H](CO)NC(C)=O
- 1-(9Z-octadecenoyl)-2-hexadecanoyl-sn-glycero-3-phosphocholine (MNXM69657; chebi:74667), C42H82NO8P, charge 0, SMILES CCCCCCCC/C=C\CCCCCCCC(=O)OC[C@H](COP(=O)([O-])OCC[N+](C)(C)C)OC(=O)CCCCCCCCCCCCCCC
- 1-(9Z-octadecenoyl)-N-(acetyl)-sphing-4-enine (MNXM145609; chebi:76054), C38H71NO4, charge 0, SMILES CCCCCCCC/C=C\CCCCCCCC(=O)OC[C@H](NC(C)=O)[C@H](O)/C=C/CCCCCCCCCCCCC
- 2-hexadecanoyl-sn-glycero-3-phosphocholine (MNXM481111; chebi:76078), C24H50NO7P, charge 0, SMILES CCCCCCCCCCCCCCCC(=O)O[C@H](CO)COP(=O)([O-])OCC[N+](C)(C)C

The same reaction in each source database:
- Rhea 38767: 1-(9Z-octadecenoyl)-2-hexadecanoyl-sn-glycero-3-phosphocholine + N-(acetyl)-sphing-4-enine = 1-(9Z-octadecenoyl)-N-(acetyl)-sphing-4-enine + 2-hexadecanoyl-sn-glycero-3-phosphocholine
